# acetyl-CoA:thienamycin N-acetyltransferase
KEGG reaction R10745

Equation:
Acetyl-CoA + Thienamycin <=> CoA + N-Acetylthienamycin

Compounds:
- CoA (C00010, C21H36N7O16P3S)
- Acetyl-CoA (C00024, C23H38N7O17P3S)
- Thienamycin (C06664, C11H16N2O4S)
- N-Acetylthienamycin (C17377, C13H18N2O5S)

Substrate-product pairs:
- CoA / Acetyl-CoA (RC00004)
- Thienamycin / N-Acetylthienamycin (RC00096)

Pathways:
- Carbapenem biosynthesis (map00332)
- Biosynthesis of secondary metabolites (map01110)

Enzymes:
- (EC 2.3.1.-)

Orthologs:
- N-acetyltransferase (thnF, cmmF, K18566)
